Source: MetaCyc pathway diagram

Processes:
1. H+ + mercuriphenyl acetate => benzene + Hg2+ + acetate
   catalysed by: MerB
2. NADPH + Hg2+ => H+ + Hg0 + NADP+
   catalysed by: MerA

Pathway name: phenylmercury acetate degradation

Identifier: P641-PWY
